hexabromodiphenyl ether 154
Homo sapiens, Comparative Toxicogenomics Database, MeSH C533761

Hexabromodiphenyl ether 154 affects the expression of protein:
- CASP3, CASP9 (PMID 27060917)

Interactions in context:
- [2,2',4,4'-tetrabromodiphenyl ether co-treated with 2,2',4,4',5-brominated diphenyl ether co-treated with pentabrominated diphenyl ether 100 co-treated with hexabrominated diphenyl ether 153 co-treated with hexabromodiphenyl ether 154] results in increased activity of NR1I2 protein (PMID 25680588)
- [Industrial Waste results in increased abundance of hexabromodiphenyl ether 154] which results in decreased expression of SERPINA7 protein (PMID 31454572)

Effects on cell and tissue processes:
- hexabromodiphenyl ether 154 affects apoptotic process, in Hep G2 Cells (PMID 27060917)
- hexabromodiphenyl ether 154 affects cell population proliferation, in Hep G2 Cells (PMID 27060917)
- hexabromodiphenyl ether 154 affects cellular response to DNA damage stimulus, in Hep G2 Cells (PMID 27060917)
- hexabromodiphenyl ether 154 results in increased reactive oxygen species biosynthetic process, in Hep G2 Cells (PMID 27060917)
- hexabromodiphenyl ether 154 affects regulation of mitochondrial membrane potential, in Hep G2 Cells (PMID 27060917)
- hexabromodiphenyl ether 154 affects release of cytochrome c from mitochondria, in Hep G2 Cells (PMID 27060917)
- [Flame Retardants results in increased abundance of hexabromodiphenyl ether 154] which results in decreased thyroid hormone generation, in Fetal Blood (PMID 21106438)
- [Halogenated Diphenyl Ethers results in increased abundance of hexabromodiphenyl ether 154] which results in decreased thyroid hormone generation, in Fetal Blood (PMID 21106438)
